Enzyme: 4-hydroxy-3-polyprenylbenzoate decarboxylase
EC 4.1.1.98
Class: Lyases > Carbon-carbon lyases > Carboxy-lyases
Systematic name: 4-hydroxy-3-polyprenylbenzoate carboxy-lyase
Also called: ubiD (gene name); 4-hydroxy-3-solanesylbenzoate decarboxylase; 3-octaprenyl-4-hydroxybenzoate decarboxylase

[Reaction]
a 4-hydroxy-3-polyprenylbenzoate = a 2-polyprenylphenol + CO2

[Reactions in KEGG]
2-Polyprenylphenol + CO2 <=> 4-Hydroxy-3-polyprenylbenzoate (R04985)
3-Octaprenyl-4-hydroxybenzoate <=> 2-Octaprenylphenol + CO2 (R04986)

[Substrates]
4-hydroxy-3-polyprenylbenzoate

[Products]
2-polyprenylphenol; CO2

[Pathways]
Ubiquinone and other terpenoid-quinone biosynthesis (map00130)
Metabolic pathways (map01100)
Biosynthesis of secondary metabolites (map01110)

[Comment]
The enzyme catalyses a step in prokaryotic ubiquinone biosynthesis, as well as in plastoquinone biosynthesis in cyanobacteria. The enzyme can accept substrates with different polyprenyl tail lengths in vitro, but uses a specific length in vivo, which is determined by the polyprenyl diphosphate synthase that exists in the specific organism. It requires a prenylated flavin cofactor that is produced by EC 2.5.1.129, flavin prenyltransferase.

[Orthologs]
4-hydroxy-3-polyprenylbenzoate decarboxylase (ubiD, K03182): E. coli ubiD

[History]
EC 4.1.1.98 created 2014, modified 2015

[References]
Leppik RA et al. Membrane-associated reactions in ubiquinone biosynthesis in Escherichia coli. 3-Octaprenyl-4-hydroxybenzoate carboxy-lyase. Biochim Biophys Acta 436:800-10 (1976) PMID:782527
Gulmezian M et al. The role of UbiX in Escherichia coli coenzyme Q biosynthesis. Arch Biochem Biophys 467:144-53 (2007) PMID:17889824
Pfaff C et al. Chorismate pyruvate-lyase and 4-hydroxy-3-solanesylbenzoate decarboxylase are required for plastoquinone biosynthesis in the cyanobacterium Synechocystis sp. PCC6803. J Biol Chem 289:2675-86 (2014) PMID:24337576
Lin F et al. Isofunctional enzymes PAD1 and UbiX catalyze formation of a novel cofactor required by ferulic acid decarboxylase and 4-hydroxy-3-polyprenylbenzoic acid decarboxylase. ACS Chem Biol 10:1137-44 (2015) PMID:25647642
Payne KA et al. New cofactor supports alpha,beta-unsaturated acid decarboxylation via 1,3-dipolar cycloaddition. Nature 522:497-501 (2015) PMID:26083754
